Relations of Homo sapiens ELAVL2 in Comparative Toxicogenomics Database, through Pathway Commons
This database curates links between chemicals and genes. Its gene-to-gene pairs are inferred by rule, often only because both genes are linked to the same chemical, so the cited papers may not show a direct effect.

ELAVL2 has its state changed by ABCB1 [PMID 25728017, 28903495]; ALAD [PMID 16341691, 19515364, 20510440, 28903495, 30025905, 30081045]; ALDH2 [PMID 28212632, 28903495]; BACH1 [PMID 28903495, 36096218]; GCLM [PMID 25728017, 28903495]; GSTT1 [PMID 25728017, 28903495]; HECTD4 [PMID 28212632, 28903495]; MT2A [PMID 22005883, 28903495]; MYL2 [PMID 28212632, 28903495]; SLC11A2 [PMID 25483413, 28903495]; SLC4A7 [PMID 17687451, 28903495]; STIM1 [PMID 24953315, 28903495]; TRPC1 [PMID 24953315, 28903495]; VDR [PMID 19515364, 20692022, 23433214, 28903495].
ELAVL2 is affected by (-)-epigallocatechin 3-gallate [PMID 22079256]; CGP 52608 [PMID 28238834]; Copper [PMID 20971185]; N(alpha)-methyl-L-tryptophan [PMID 31054353]; aflatoxin B1 [PMID 27153756, 30157460]; aristolochic acid A [PMID 33212167]; arsenite(3-) [PMID 23974009]; benzo[a]pyrene [PMID 27901495]; benzo[e]pyrene [PMID 30157460]; bisphenol A [PMID 31601247]; chromium(6+) [PMID 30690063]; dioxygen [PMID 24236059]; entinostat [PMID 27188386]; fulvestrant [PMID 31601247]; geraniol [PMID 27683099]; lead(0) [PMID 28903495]; methapyrilene [PMID 30157460]; potassium chromate [PMID 22079256, 22714537]; ribonucleotide; trichostatin A [PMID 24935251]; valproic acid [PMID 21427059, 23179753, 25979313, 29154799].
ELAVL2 is in a complex with RORA.